MNXR95117: UDP-galactose:O-glycan 1,2-alpha-D-galactosyltransferase (4hproara(aragal)gal)

Reaction: UDP + Hyp(4-b1)Ara[(2-b1)Ara(2-a1)Gal](3-a1)Gal = UDP-alpha-D-galactose + Hyp(4-b1)Ara[(2-b1)Ara](3-a1)Gal
Not balanced or not checked.
Compounds:
- UDP (MNXM1102128; chebi:58223), C9H11N2O12P2, charge -3, SMILES O=C1C=CN([C@@H]2O[C@H](COP(=O)([O-])OP(=O)([O-])[O-])[C@@H](O)[C@H]2O)C(=O)N1
- Hyp(4-b1)Ara[(2-b1)Ara(2-a1)Gal](3-a1)Gal (MNXM147126; biggM:4hproara_aragal_gal)
- UDP-alpha-D-galactose (MNXM1104754; chebi:66914), C15H22N2O17P2, charge -2, SMILES O=C1C=CN([C@@H]2O[C@H](COP(=O)([O-])OP(=O)([O-])O[C@H]3O[C@H](CO)[C@H](O)[C@H](O)[C@H]3O)[C@@H](O)[C@H]2O)C(=O)N1
- Hyp(4-b1)Ara[(2-b1)Ara](3-a1)Gal (MNXM147487; biggM:4hproara_ara_gal)

The same reaction in each source database:
- BiGG A2GALT3 (UDP-galactose:O-glycan 1,2-alpha-D-galactosyltransferase (4hproara(aragal)gal)): UDP C9H11N2O12P2 + Hyp(4-b1)Ara[(2-b1)Ara(2-a1)Gal](3-a1)Gal = UDPgalactose + Hyp(4-b1)Ara[(2-b1)Ara](3-a1)Gal
